SBML model, repository NIB-SI/skm-pss-adapters: output-no-genes (part 5 of 8)

306. rx00610: (nothing) => AREB/ABF[AT1G45249,AT1G49720,AT3G19290,AT4G34000] [cytoplasm] (s_AREBABF_cyt_p)
   modifiers: SNRK2[AT1G10940,AT1G78290,AT4G33950,SOTUB02G032470.1.1] [cytoplasm] (s_SNRK2_cyt_p), BRAHMA[AT2G46020]
   note:nonactive SNRK is doing something: This repression of ABI5 requires the SWI2/SNF2 chromatin remodelling ATPase BRAHMA68. In the absence of ABA, BRAHMA inhibits the transcription of ABI5 by promoting nucleosome occupancy at the transcription start site of the ABI5 gene. Interestingly, phosphorylation of BRAHMA by SnRK2.2, SnRK2.3 and SnRK2.6 appears to inhibit its action and, in turn, this inhibitory phosphate is removed by group A PP2C proteins
307. rx00705: (nothing) => AGL16[AT3G57230]
   note:Arabidopsis MADS-box factor AGL16 is a negative regulator of plant response to salt stress by downregulating salt-responsive genes
308. rx00040 (biochemical reaction): JA [cytoplasm] => MeJA
   modifier: JMT[AT1G19640]
309. rx00213 (non-covalent binding): HC-Pro [cytoplasm] (s_HCPro_cyt_p) + PBE1[AT1G13060] => HC-Pro|PBE1
310. rx00618: (nothing) => HSF[AT2G26150] [cytoplasm] (s_HSF_cyt_pa)
   modifiers: PIF3,4[AT1G09530,SOTUB07G016670.1.1] [cytoplasm] (s_PIF34_cyt_pa), PIF7[AT5G61270]
   note:High temperatures promote the reversion of phyB back to its inactive state, leaving PIF4 and PIF7 free to transcribe thermomorphogenesis promoting genes
311. rx00041 (biochemical reaction): Ile + JA [cytoplasm] => JA-Ile
   modifier: JAR[AT2G46370,AT4G03400]
312. rx00343 (biochemical reaction): DZ-ribotide => DZ
   modifier: LOG[AT2G28305,AT2G35990,AT2G37210,AT3G53450,AT4G35190,AT5G06300,AT5G11950,AT5G26140]
313. rx00554 (biochemical reaction): 9-cis-Violaxanthin => Xanthoxin
   modifier: NCED[AT1G30100,AT1G78390,AT3G14440,AT3G24220,AT4G18350,AT4G19170] [cytoplasm] (s_NCED_cyt_pa)
   KEGG r06953, KEGG ath00906
   note:Carotenoid biosynthesis
314. rx00344 (biochemical reaction): DZ-riboside => DZ
   KEGG r08074, KEGG ath00908, KEGG map00908
315. rx00019: (nothing) => ERF/EDF[AT1G04370,AT1G13260,AT1G25560,AT1G68840,AT2G44840,AT3G23220,AT3G23230,AT3G23240,AT3G25730,AT4G17500,AT5G43410,AT5G47220,AT5G61600]
   modifier: EIN3(like)[AT2G27050,AT3G20770] [nucleus] (s_EIN3like_nuc_pa)
316. rx00146: ERF105[AT5G51190] [cytoplasm] (s_ERF105_cyt_p) => ERF105[AT5G51190] [cytoplasm] (s_ERF105_cyt_pa)
   modifier: MPK3,6[AT2G43790,AT3G45640] [cytoplasm] (s_MPK36_cyt_pa)
317. rx00025: (nothing) => PDF1.2[AT2G26020,AT5G44420,AT5G44430]
   modifier: ERF/EDF[AT1G04370,AT1G13260,AT1G25560,AT1G68840,AT2G44840,AT3G23220,AT3G23230,AT3G23240,AT3G25730,AT4G17500,AT5G43410,AT5G47220,AT5G61600]
318. rx00706 (biochemical reaction): Glu => P5C
   modifier: P5CS1[AT2G39800]
   note:The first and committed step in proline synthesis from glutamate is catalyzed by δ1‐pyrroline‐5‐carboxylate synthetase
319. rx00354 (biochemical reaction): tZ => tZ-ribotide
   modifier: APT[AT1G27450,AT1G80050,AT4G12440,AT4G22570,AT5G11160]
   note:In this study, we provide multiple lines of evidence to verify that the APRT (Adenine phosphoribosyltransferase) family proteins, particularly APT1, catalyze the conversion from CK bases to nucleotides, which functions in the opposite way to LONELY GUY (LOG) enzymes.
320. rx00555 (biochemical reaction): Violaxanthin => Antheraxanthin
   modifier: VDE1[AT1G08550]
   KEGG r07178, KEGG ath00906
   note:Carotenoid biosynthesis
321. rx00675 (non-covalent binding): VPg [cytoplasm] (s_VPg_cyt_p) + GER3[AT5G20630] => GER3|VPg
   note:To gain insights about the interaction between potyviral NIa and the host cell during infection, we constructed Tobacco etch virus (TEV, genus Potyvirus) infectious clones in which the VPg or the NIaPro domains of NIa were tagged with the affinity polypeptide Twin-Strep-tag and identified the host proteins targeted by the viral proteins by affinity purification followed by mass spectrometry analysis (AP-MS).
322. rx00028: (nothing) => LOX[AT1G17420,AT1G55020,AT1G67560,AT1G72520,AT3G22400,AT3G45140,SOTUB03G034620.1.1] [cytoplasm] (s_LOX_cyt_p)
   modifier: MYC2[AT1G32640] [nucleus] (s_MYC2_nuc_pa)
323. rx00707 (biochemical reaction): P5C => Proline accumulation
   modifier: PROC1[AT5G14800]
   note:[...] proline is synthesized from ornithine, which is converted to P5C by a pyridoxal-dependent ornithine-δ-aminotransferase in mitochondria (da Rocha et al., 2012). By contrast, under osmotic stress conditions and/or nitrogen starvation, P5C is produced from glutamate by a bifunctional P5C synthetase (Székely et al., 2008; Turchetto-Zolet et al., 2009). The two pathways share the last reaction, in which L-P5C is reduced to proline by P5C reductase (P5CR; EC 1.5.1.2).
324. rx00535 (biochemical reaction): 3O3PP-CoA => BA-CoA [cytoplasm]
   modifier: KAT[AT1G04710,AT2G33150,AT5G48880]
   note:We have shown that the accumulation of BGs and HBACs in seeds depends on CTS, AIM1, and KAT2, which mediate the transport into peroxisomes of CA and its subsequent oxidation and thiolysis. | In this study, we describe the identification and characterization of a petunia 3-ketoacyl-CoA thiolase (PhKAT1), which plays an important role in the β-oxidative pathway leading to the production of benzoyl-CoA from 3-oxo-3-phenylpropionyl-CoA (benzoylacetyl-CoA).
325. rx00164: GRX480[AT1G28480] [nucleus] (s_GRX480_nuc_p) => GRX480[AT1G28480] [nucleus] (s_GRX480_nuc_pa)
   modifier: ROS [cytoplasm]
326. rx00617: Thermotolerance => Thermotolerance
   modifier: HSFA6b[AT3G22830]
327. rx00355 (biochemical reaction): tZ-ribotide => tZ
   modifier: LOG[AT2G28305,AT2G35990,AT2G37210,AT3G53450,AT4G35190,AT5G06300,AT5G11950,AT5G26140]
328. rx00165: WAK1[AT1G21250,AT1G21270] [cytoplasm] (s_WAK1_cyt_p) => WAK1[AT1G21250,AT1G21270] [cytoplasm] (s_WAK1_cyt_pa)
   modifier: OG
329. rx00536 (biochemical reaction): BA-CoA [peroxisome] => BA [peroxisome]
   modifier: DHNAT2[AT5G48950]
   note:AtDHNAT2 also displayed activity towards benzoyl-CoA, although the measured value was approximately an order of magnitude lower than that obtained with DHNA-CoA as the substrate.
330. rx00046: (nothing) => JAZ[AT1G17380,AT1G19180,AT1G30135,AT1G48500,AT1G70700,AT1G72450,AT1G74950,AT2G34600,AT3G17860,AT3G43440,AT5G13220,AT5G20900] [nucleus]
   modifier: MYC2[AT1G32640] [nucleus] (s_MYC2_nuc_pa)
331. rx00166: WAK1[AT1G21250,AT1G21270] [cytoplasm] (s_WAK1_cyt_p) => WAK1[AT1G21250,AT1G21270] [cytoplasm] (s_WAK1_cyt_pa)
   modifier: MPK3,6[AT2G43790,AT3G45640] [cytoplasm] (s_MPK36_cyt_pa)
332. rx00011 (non-covalent binding): ETP[AT3G18910,AT3G18980] + SCF => ETP|SCF
333. rx00478: bZIP21[AT1G08320] [nucleus] (s_bZIP21_nuc_p) => bZIP21[AT1G08320] [nucleus] (s_bZIP21_nuc_pa)
   modifier: NPR1[AT1G64280] [nucleus] (s_NPR1_nuc_pa)
   KEGG k14431
   note:-
334. rx00542 (biochemical reaction): L-arogenate [cytoplasm] => Tyr
   modifier: TYRAAT1,2[AT1G15710,AT5G34930]
   KEGG R00732
   note:The two Arabidopsis thaliana arogenate dehydrogenases TyrAAT1 and TyrAAT2 [...] plant arogenate dehydrogenases [...] that catalyses the oxidative decarboxylation of arogenate into tyrosine in presence of NADP.
335. rx00049: (nothing) => CLH[AT1G19670]
   modifier: MYC2[AT1G32640] [nucleus] (s_MYC2_nuc_pa)
336. rx00708: (nothing) => IPT1,3,4,5,6,7,8[AT1G25410,AT1G68460,AT3G19160,AT3G23630,AT3G63110,AT4G24650,AT5G19040] [cytoplasm] (s_IPT1345678_cyt_p)
   modifier: MYB2[AT2G47190]
   note:AtMYB2 is expressed to inhibit the expression of the IPT genes to prevent cytokinin production
337. rx00356 (biochemical reaction): tZ-riboside => tZ
   KEGG r08073, KEGG ath00908, KEGG map00908
338. rx00050: (nothing) => JR1[AT3G16470]
   modifier: MYC2[AT1G32640] [nucleus] (s_MYC2_nuc_pa)
339. rx00169: CDPK[AT1G35670,AT2G17290,AT3G10660,AT4G09570,AT4G35310,AT5G04870,SOTUB12G031760.1.1] [cytoplasm] (s_CDPK_cyt_p) => CDPK[AT1G35670,AT2G17290,AT3G10660,AT4G09570,AT4G35310,AT5G04870,SOTUB12G031760.1.1] [cytoplasm] (s_CDPK_cyt_pa)
   modifier: Ca2+ [cytoplasm]
340. rx00358 (degradation): tZ => Ade
   modifier: CKX[AT1G75450,AT2G19500,AT2G41510,AT3G63440,AT4G29740,AT5G21482,AT5G56970]
   note:Cytokinin oxidases/dehydrogenases (CKX) catalyze the irreversible degradation of the cytokinins isopentenyladenine, zeatin, and their ribosides in a single enzymatic step by oxidative side chain cleavage.
341. rx00479: (nothing) => PR1[AT2G14580,AT2G14610,SOTUB09G006090.1.1,SOTUB09G006100.1.1,SOTUB09G006110.1.1] [cytoplasm] (s_PR1_cyt_pa)
   modifier: bZIP21[AT1G08320] [nucleus] (s_bZIP21_nuc_pa)
   KEGG k13449
   note:-
342. rx00170: CRT[AT1G08450,AT1G09210,AT1G56340] [cytoplasm] (s_CRT_cyt_p) => CRT[AT1G08450,AT1G09210,AT1G56340] [cytoplasm] (s_CRT_cyt_pa)
   modifier: Ca2+ [cytoplasm]
343. rx00051: (nothing) => PR13[AT1G72260]
   modifier: MYC2[AT1G32640] [nucleus] (s_MYC2_nuc_pa)
344. rx00709: (nothing) => NCED[AT1G30100,AT1G78390,AT3G14440,AT3G24220,AT4G18350,AT4G19170] [cytoplasm] (s_NCED_cyt_p)
   modifier: ATAF1[AT1G01720] [cytoplasm]
   note:This identifies abscisic acid biosynthetic NCED3 as an ATAF1 regulatory target gene.
345. rx00366 (biochemical reaction): iP => iP-ribotide
   modifier: APT[AT1G27450,AT1G80050,AT4G12440,AT4G22570,AT5G11160]
   note:In this study, we provide multiple lines of evidence to verify that the APRT (Adenine phosphoribosyltransferase) family proteins, particularly APT1, catalyze the conversion from CK bases to nucleotides, which functions in the opposite way to LONELY GUY (LOG) enzymes.
346. rx00052: (nothing) => VSP[AT5G24770,AT5G24780]
   modifier: MYC2[AT1G32640] [nucleus] (s_MYC2_nuc_pa)
347. rx00710: (nothing) => ATAF1[AT1G01720] [nucleus]
   modifier: Drought
   note:The ATAF1 mRNA accumulated within 2 h after drought treatment. The transcript was continuously elevated for up to 10 h. The result suggests that ATAF1 transcription is induced in response to osmotic stress.
348. rx00367 (biochemical reaction): iP-ribotide => iP
   modifier: LOG[AT2G28305,AT2G35990,AT2G37210,AT3G53450,AT4G35190,AT5G06300,AT5G11950,AT5G26140]
349. rx00006 (non-covalent binding): ETR[AT1G04310,AT1G66340,AT2G40940,AT3G04580,AT3G23150] [endoplasmic reticulum] (s_ETR_er_pa) + CTR[AT5G03730] => CTR|ETR [endoplasmic reticulum] (s_CTRETR_er_c)
350. rx00713: PTP1a[SOTUB06G024510.1.1] [cytoplasm] (s_PTP1a_cyt_p) => PTP1a[SOTUB06G024510.1.1] [cytoplasm] (s_PTP1a_cyt_pa)
   modifier: MKK1[SOTUB12G010200.1.1]
   note: StPTP1a functions as a phosphatase and StMKK1 increases the enzymatic activity of StPTP1a by phosphorylation of the protein at Ser-99, Tyr-223 and Thr-290.
351. rx00578: (nothing) => HSP26.5-MII[AT1G52560]
   modifier: HSFA6b[AT3G22830]
   note:Intriguingly,OE5-6showed selective up-regulation of HSP18.1-CI and HSP26.5-MII expression, in addition to APX2 (Supplemental Figs. S8, B and C, and S9). The results confirmed that ABA-mediated HSFA6b expression is required for proper stress-related gene expression under both salt and ABA treatments.
352. rx00016 (non-covalent binding): SCF + EBF[AT2G25490,AT5G25350] => EBF|SCF
353. rx00712: (nothing) => NAC92[AT5G39610] [nucleus]
   modifier: EIN3|NPR1 [nucleus]
   note:EIN3/EIL1 and NPR1 synergistically transactivate the promoter of ORE1 and SAG29
354. rx00368 (biochemical reaction): iP-riboside => iP
   KEGG r08072, KEGG ath00908, KEGG map00908
355. rx00711 (non-covalent binding): NPR1[AT1G64280] [cytoplasm] (s_NPR1_cyt_p) + EIN3(like)[AT2G27050,AT3G20770] [cytoplasm] => EIN3|NPR1 [cytoplasm]
   note:NPR1 protein was co‐ immunoprecipitated with EIN3 protein
356. rx00370 (degradation): iP => Ade
   modifier: CKX[AT1G75450,AT2G19500,AT2G41510,AT3G63440,AT4G29740,AT5G21482,AT5G56970]
   note:Cytokinin oxidases/dehydrogenases (CKX) catalyze the irreversible degradation of the cytokinins isopentenyladenine, zeatin, and their ribosides in a single enzymatic step by oxidative side chain cleavage.
357. rx00481 (transport): CML|Ca2+ [cytoplasm] => CML|Ca2+ [nucleus]
358. rx00579: (nothing) => APX[AT1G07890,AT3G09640,AT4G09010,AT4G32320,AT4G35000,AT4G35970]
   modifier: HSFA6b[AT3G22830]
   note:In HSFA3-defective protoplasts, HSFA6b overexpression significantly activated the transcription of HSP18.1-CI and APX2 promoters (Fig. 7D; Supplemental Fig. S10B), and HSFA3 coexpression had an additive effect on their expression.
359. rx00714: MPK4[AT4G01370] [cytoplasm] (s_MPK4_cyt_p) => MPK4[AT4G01370] [cytoplasm] (s_MPK4_cyt_pa)
   modifier: MKK1[AT4G26070] [cytoplasm] (s_MKK1_cyt_pa)
   note:MKK1 and MKK2 are both involved in the enhancement of MPK4 activity by elicitor treatment | Arabidopsis MPK4 is activated under a variety of biotic and abiotic stress conditions, probably through the MEKK1, MKK1/MKK2 and MPK4 kinase cascade.
360. rx00556 (biochemical reaction): Antheraxanthin => Zeaxanthin
   modifier: VDE1[AT1G08550]
   KEGG r07179, KEGG ath00906
   note:Carotenoid biosynthesis
361. rx00599: Stomatal closure [cytoplasm] (s_Stomatalclosure_cyt_pr) => Stomatal closure [cytoplasm] (s_Stomatalclosure_cyt_pra)
   modifier: SNRK2[AT1G10940,AT1G78290,AT4G33950,SOTUB02G032470.1.1] [cytoplasm] (s_SNRK2_cyt_pa)
   note:drought causes stomata closure which causes CO2 deficiency as photosynthesis is using it
362. rx00557 (biochemical reaction): Antheraxanthin => Violaxanthin
   modifier: ZEP[AT5G67030,SOLYC02G090890.1.1,SOTUB02G031970.1.1]
   KEGG r06947, KEGG ath00906
   note:Carotenoid biosynthesis
363. rx00173 (non-covalent binding): CML[AT1G66410,AT3G01830,AT4G20780,SOTUB02G034770.1.1] [cytoplasm] (s_CML_cyt_p) + Ca2+ [cytoplasm] => CML|Ca2+ [cytoplasm]
364. rx00174: RBOH[AT1G09090,AT1G19230,AT1G64060,AT3G45810,AT4G11230,AT4G25090,AT5G07390,AT5G47910,AT5G51060,AT5G60010,SOTUB06G025550.1.1,SOTUB06G025580.1.1,SOTUB08G028720.1.1] [apoplast] (s_RBOH_ap_p) => RBOH[AT1G09090,AT1G19230,AT1G64060,AT3G45810,AT4G11230,AT4G25090,AT5G07390,AT5G47910,AT5G51060,AT5G60010,SOTUB06G025550.1.1,SOTUB06G025580.1.1,SOTUB08G028720.1.1] [apoplast] (s_RBOH_ap_pa)
   modifier: CDPK[AT1G35670,AT2G17290,AT3G10660,AT4G09570,AT4G35310,AT5G04870,SOTUB12G031760.1.1] [cytoplasm] (s_CDPK_cyt_pa)
365. rx00600: CO2-deficiency [chloroplast] (s_CO2deficiency_chl_pr) => CO2-deficiency [chloroplast] (s_CO2deficiency_chl_pra)
   modifier: Stomatal closure [cytoplasm] (s_Stomatalclosure_cyt_pra)
   note:drought causes stomata closure which causes CO2 deficiency as photosynthesis is using it
366. rx00558 (biochemical reaction): Zeaxanthin => Antheraxanthin
   modifier: ZEP[AT5G67030,SOLYC02G090890.1.1,SOTUB02G031970.1.1]
   KEGG r06946, KEGG ath00906
   note:Carotenoid biosynthesis
367. rx00715: (nothing) => ERF11[AT1G28370] [cytoplasm] (s_ERF11_cyt_p)
   modifier: HY5[AT5G11260] [cytoplasm] (s_HY5_cyt_pa)
   note:HY5 binds to the AtERF11 promoter with the highest affinity in the P2′ region and activates the ABA-dependent expression of AtERF11
368. rx00601: OSCA1.3[AT1G11960] [cytoplasm] (s_OSCA13_cyt_p) => OSCA1.3[AT1G11960] [cytoplasm] (s_OSCA13_cyt_pa)
   modifier: BIK1[AT2G39660] [cytoplasm] (s_BIK1_cyt_pa)
   note:The calcium-permeable channel OSCA1.3 regulates plant stomatal immunity
369. rx00559 (biochemical reaction): β-Cryptoxanthin => Zeaxanthin
   modifier: BETA-OHASE[AT1G31800,AT4G25700,AT5G52570]
   KEGG r07559, KEGG ath00906
   note:Carotenoid biosynthesis
370. rx00716: (nothing) => ACS[AT1G01480,AT2G22810,AT3G49700,AT3G61510,AT4G08040,AT4G11280,AT4G26200,AT4G37770,AT5G65800] [cytoplasm] (s_ACS_cyt_p)
   modifier: ERF11[AT1G28370] [cytoplasm] (s_ERF11_cyt_pa)
   note:[...] AtERF11 binds to the promoters of ACS2 and ACS5, presumably in the DRE region, to repress its expression, resulting in decreased ethylene biosynthesis.
371. rx00612: (nothing) => CO[AT5G15840,SOTUB02G033400.1.1]
   modifier: SOC1[AT2G45660]
   note:ABF3 and ABF4 can directly induce the transcription of SUPPRESSOR OF OVEREXPRESSION OF CO 1 (SOC1), another key flowering gene
372. rx00229 (non-covalent binding): WRKY17[AT2G24570] + OBE1[AT3G07780] => OBE1|WRKY17
373. rx00560 (biochemical reaction): β-Carotene => β-Cryptoxanthin
   modifier: BETA-OHASE[AT1G31800,AT4G25700,AT5G52570]
   KEGG r07558, KEGG ath00906
   note:Carotenoid biosynthesis
374. rx00015: EIN3(like)[AT2G27050,AT3G20770] [nucleus] (s_EIN3like_nuc_p) => EIN3(like)[AT2G27050,AT3G20770] [nucleus] (s_EIN3like_nuc_pa)
   modifier: EIN2[AT5G03280] [nucleus]
   KEGG k14513
   note:-
375. rx00672 (non-covalent binding): VPg [cytoplasm] (s_VPg_cyt_p) + MTI20.11[AT5G57860] => MTI20.11|VPg
   note:To gain insights about the interaction between potyviral NIa and the host cell during infection, we constructed Tobacco etch virus (TEV, genus Potyvirus) infectious clones in which the VPg or the NIaPro domains of NIa were tagged with the affinity polypeptide Twin-Strep-tag and identified the host proteins targeted by the viral proteins by affinity purification followed by mass spectrometry analysis (AP-MS).
376. rx00027: LOX[AT1G17420,AT1G55020,AT1G67560,AT1G72520,AT3G22400,AT3G45140,SOTUB03G034620.1.1] [cytoplasm] (s_LOX_cyt_p) => LOX[AT1G17420,AT1G55020,AT1G67560,AT1G72520,AT3G22400,AT3G45140,SOTUB03G034620.1.1] [cytoplasm] (s_LOX_cyt_pa)
   modifier: MPK4[AT4G01370] [cytoplasm] (s_MPK4_cyt_pa)
377. rx00095: TRX-H[AT1G45145,AT5G42980] [cytoplasm] (s_TRXH_cyt_p) => TRX-H[AT1G45145,AT5G42980] [cytoplasm] (s_TRXH_cyt_pa)
   modifier: ROS [cytoplasm]
378. rx00228 (non-covalent binding): ETR[AT1G04310,AT1G66340,AT2G40940,AT3G04580,AT3G23150] [endoplasmic reticulum] (s_ETR_er_p) + CRT[AT1G08450,AT1G09210,AT1G56340] [cytoplasm] (s_CRT_cyt_pa) => CRT|ETR
379. rx00723 (biochemical reaction): InsP4 => InsP5
   modifier: ITPK1[AT5G16760]
   KEGG k00913
   note:via coordinated activities of myo-INOSITOL KINASE (MIK) and INOSITOL-TETRAKISPHOSPHATE 5,6-KINASES (ITPKs), InsP is sequentially phosphorylated to generate InsP5
380. rx00667 (non-covalent binding): VPg [cytoplasm] (s_VPg_cyt_p) + GAPC2[AT1G13440] => GAPC2|VPg
   note:To gain insights about the interaction between potyviral NIa and the host cell during infection, we constructed Tobacco etch virus (TEV, genus Potyvirus) infectious clones in which the VPg or the NIaPro domains of NIa were tagged with the affinity polypeptide Twin-Strep-tag and identified the host proteins targeted by the viral proteins by affinity purification followed by mass spectrometry analysis (AP-MS).
381. rx00549 (biochemical reaction): Violaxanthin => 9-cis-Violaxanthin
   modifier: VISO[unknown]
   KEGG r06950, KEGG ath00906
   note:in another possible pathway an unknown isomerase catalyzes all-trans-violaxanthin to 9′-cis-violaxanthin directly
382. rx00486 (transport): LOX[AT1G17420,AT1G55020,AT1G67560,AT1G72520,AT3G22400,AT3G45140,SOTUB03G034620.1.1] [cytoplasm] (s_LOX_cyt_pa) => LOX[AT1G17420,AT1G55020,AT1G67560,AT1G72520,AT3G22400,AT3G45140,SOTUB03G034620.1.1] [chloroplast]
383. rx00114: NPR1[AT1G64280] [cytoplasm] (s_NPR1_cyt_p) => NPR1[AT1G64280] [cytoplasm] (s_NPR1_cyt_pa)
   modifier: SA [cytoplasm]
384. rx00604: MAPKKK8[AT4G08500] [cytoplasm] (s_MAPKKK8_cyt_p) => MAPKKK8[AT4G08500] [cytoplasm] (s_MAPKKK8_cyt_pa)
   modifier: BIK1[AT2G39660] [cytoplasm] (s_BIK1_cyt_pa)
385. rx00724 (biochemical reaction): InsP5 => InsP6
   modifier: IPK1[AT5G42810]
   KEGG k19786
   note:In Arabidopsis thaliana, a single gene-encoding INOSITOL PENTAKISPHOSPHATE 2-KINASE (IPK1) catalyzes the synthesis of InsP6 from InsP5
386. rx00136: ERF6[AT4G17490] [nucleus] (s_ERF6_nuc_p) => ERF6[AT4G17490] [nucleus] (s_ERF6_nuc_pa)
   modifier: MPK3,6[AT2G43790,AT3G45640] [cytoplasm] (s_MPK36_cyt_pa)
387. rx00573: (nothing) => PIF7[AT5G61270]
   modifier: Heat
   note:Warm temperatures alter the structure of a hairpin structure in the mRNA of PIF7, which promotes its translation
388. rx00230 (non-covalent binding): WRKY11[AT4G31550] + OBE1[AT3G07780] => OBE1|WRKY11
389. rx00605: (nothing) => RD29[AT5G52300,AT5G52310,SOTUB03G014340.1.1]
   modifier: AREB/ABF[AT1G45249,AT1G49720,AT3G19290,AT4G34000] [cytoplasm] (s_AREBABF_cyt_pa)
   note:Encodes a protein that is induced in expression in response to water deprivation such as cold, high-salt, and desiccation. The response appears to be via abscisic acid. The promoter region contains two ABA-responsive elements (ABREs) that are required for the dehydration-responsive expression of rd29B as cis-acting elements. Protein is a member of a gene family with other members found plants, animals and fungi. Upregulation by P. polymyxa CR1 increases drought resistance.
390. rx00725 (biochemical reaction): InsP6 => InsP7
   modifier: ITPK1[AT5G16760]
   KEGG k00913
   note:InsP6 is pyrophosphorylated in vitro and in planta by ITPK1/2 to generate InsP7
391. rx00231 (non-covalent binding): OBE1[AT3G07780] + CO[AT5G15840,SOTUB02G033400.1.1] => CO|OBE1
392. rx00616 (biochemical reaction): ET => ET
   modifier: Waterlogging
   note:restricted gas diffusion underwater leads to an accumulation of ethylene within flooded plant tissues
393. rx00232 (non-covalent binding): COI1[AT2G39940] [nucleus] + RBC[AT1G67090,AT5G38430,ATCG00490] [cytoplasm] (s_RBC_cyt_pa) => COI1|RBC
394. rx00550 (biochemical reaction): Geranylgeranyl-PP => Phytoene
   KEGG r10177, KEGG ath00906
395. rx00606: (nothing) => P5CS1[AT2G39800]
   modifiers: NAC055[AT3G15500] [nucleus], CAU1[AT4G31120]
   note:Control of proline accumulation under drought via a novel pathway comprising the histone methylase CAU1 and the transcription factor ANAC055
396. rx00233 (non-covalent binding): JAZ[AT1G17380,AT1G19180,AT1G30135,AT1G48500,AT1G70700,AT1G72450,AT1G74950,AT2G34600,AT3G17860,AT3G43440,AT5G13220,AT5G20900] [nucleus] + RBC[AT1G67090,AT5G38430,ATCG00490] [cytoplasm] (s_RBC_cyt_pa) => JAZ|RBC
397. rx00138: WRKY33[AT2G38470] [nucleus] (s_WRKY33_nuc_p) => WRKY33[AT2G38470] [nucleus] (s_WRKY33_nuc_pa)
   modifier: MPK3,6[AT2G43790,AT3G45640] [cytoplasm] (s_MPK36_cyt_pa)
398. rx00491: BSK[AT1G01740,AT1G50990,AT1G63500,AT2G17090,AT3G09240,AT3G54030,AT4G00710,AT4G35230,AT5G01060,AT5G41260,AT5G46570,AT5G59010] [cytoplasm] (s_BSK_cyt_p) => BSK[AT1G01740,AT1G50990,AT1G63500,AT2G17090,AT3G09240,AT3G54030,AT4G00710,AT4G35230,AT5G01060,AT5G41260,AT5G46570,AT5G59010] [cytoplasm] (s_BSK_cyt_pa)
   modifier: BAK1|BRI1
   KEGG k14500
   note:-
399. rx00551 (biochemical reaction): CL => SL
   note:CL is then transported into the cytosol where it is converted in SLs and SL-like compounds by MAX1 and likely other as yet unidentified enzymes.
400. rx00726 (non-covalent binding): CDK[AT5G63610] [nucleus] (s_CDK_nuc_pa) + RAP2-6[AT1G43160] => CDK|RAP2-6
   note:Moreover, CDK8-HA were immunoprecipitated by RAP2.6-GFP in Co-IP assays confirming the physical interaction between CDK8 and RAP2.6.
401. rx00492: BSU1[AT1G03445] [cytoplasm] (s_BSU1_cyt_p) => BSU1[AT1G03445] [cytoplasm] (s_BSU1_cyt_pa)
   modifier: BSK[AT1G01740,AT1G50990,AT1G63500,AT2G17090,AT3G09240,AT3G54030,AT4G00710,AT4G35230,AT5G01060,AT5G41260,AT5G46570,AT5G59010] [cytoplasm] (s_BSK_cyt_pa)
   KEGG k14501
   note:-
402. rx00530 (biochemical reaction): CA-CoA => 3H3PP-CoA
   modifier: MFP[AT3G06860,AT3G15290,AT4G29010]
   note:we propose that AIM1 (AT4G29010) provides essential cinnamoyl-CoA hydratase activity for the β-oxidation pathway of BA synthesis
403. rx00727 (non-covalent binding): SNRK2[AT1G10940,AT1G78290,AT4G33950,SOTUB02G032470.1.1] [cytoplasm] (s_SNRK2_cyt_pa) + RAP2-6[AT1G43160] => RAP2-6|SNRK2
   note:SnRK2.6-MYC was present in RAP2.6-GFP immune-complex, and RAP2.6-GFP was also pulled down by SnRK2.6-MYC. Using Y2H and BiFC assays, SnRK2.6 was demonstrated to directly interact with RAP2.6.
404. rx00493 (degradation): ASK[AT1G06390,AT1G75950,AT5G42190] => (nothing)
   modifier: BSU1[AT1G03445] [cytoplasm] (s_BSU1_cyt_pa)
   KEGG k14502
   note:-
405. rx00794: (nothing) => MAPKKK8[AT4G08500] [cytoplasm] (s_MAPKKK8_cyt_p)
   modifier: SARD1[AT1G73805] [cytoplasm]
   note:Among the candidate target genes of SARD1 identified by ChIP-seq, eight genes including BAK1, BKK1, AGB1, BIK1, MEKK1, MKK4, MPK3 and CPK4 (Table 1) were previously shown to encode positive regulators of PTI . Binding of SARD1 to the promoter regions of these genes was further confirmed by ChIP-PCR
406. rx00795: (nothing) => MPK4,5[AT1G51660,AT3G21220] [cytoplasm] (s_MPK45_cyt_p)
   modifier: SARD1[AT1G73805] [cytoplasm]
   note:Among the candidate target genes of SARD1 identified by ChIP-seq, eight genes including BAK1, BKK1, AGB1, BIK1, MEKK1, MKK4, MPK3 and CPK4 (Table 1) were previously shown to encode positive regulators of PTI . Binding of SARD1 to the promoter regions of these genes was further confirmed by ChIP-PCR
407. rx00669 (non-covalent binding): VPg [cytoplasm] (s_VPg_cyt_p) + LHB1B1[AT2G34430] => LHB1B1|VPg
   note:To gain insights about the interaction between potyviral NIa and the host cell during infection, we constructed Tobacco etch virus (TEV, genus Potyvirus) infectious clones in which the VPg or the NIaPro domains of NIa were tagged with the affinity polypeptide Twin-Strep-tag and identified the host proteins targeted by the viral proteins by affinity purification followed by mass spectrometry analysis (AP-MS).
408. rx00796: (nothing) => MPK3,6[AT2G43790,AT3G45640] [cytoplasm] (s_MPK36_cyt_p)
   modifier: SARD1[AT1G73805] [cytoplasm]
   note:Among the candidate target genes of SARD1 identified by ChIP-seq, eight genes including BAK1, BKK1, AGB1, BIK1, MEKK1, MKK4, MPK3 and CPK4 (Table 1) were previously shown to encode positive regulators of PTI . Binding of SARD1 to the promoter regions of these genes was further confirmed by ChIP-PCR
409. rx00797: (nothing) => CDPK[AT1G35670,AT2G17290,AT3G10660,AT4G09570,AT4G35310,AT5G04870,SOTUB12G031760.1.1] [cytoplasm] (s_CDPK_cyt_p)
   modifier: SARD1[AT1G73805] [cytoplasm]
   note:Among the candidate target genes of SARD1 identified by ChIP-seq, eight genes including BAK1, BKK1, AGB1, BIK1, MEKK1, MKK4, MPK3 and CPK4 (Table 1) were previously shown to encode positive regulators of PTI . Binding of SARD1 to the promoter regions of these genes was further confirmed by ChIP-PCR
410. rx00494: BZR2[AT1G19350] [nucleus] (s_BZR2_nuc_p) => BZR2[AT1G19350] [nucleus] (s_BZR2_nuc_pa)
   modifier: ASK[AT1G06390,AT1G75950,AT5G42190]
   KEGG k14503
   note:-
411. rx00798: (nothing) => BAK1[AT4G33430]
   modifier: CBP60G[AT5G26920] [cytoplasm]
   note:Among the candidate target genes of SARD1 identified by ChIP-seq, eight genes including BAK1, BKK1, AGB1, BIK1, MEKK1, MKK4, MPK3 and CPK4 (Table 1) were previously shown to encode positive regulators of PTI . Binding of SARD1 to the promoter regions of these genes was further confirmed by ChIP-PCR. In addition, CBP60g is also targeted to the promoter regions of these genes
412. rx00140: ACS[AT1G01480,AT2G22810,AT3G49700,AT3G61510,AT4G08040,AT4G11280,AT4G26200,AT4G37770,AT5G65800] [cytoplasm] (s_ACS_cyt_p) => ACS[AT1G01480,AT2G22810,AT3G49700,AT3G61510,AT4G08040,AT4G11280,AT4G26200,AT4G37770,AT5G65800] [endoplasmic reticulum]
   modifier: MPK3,6[AT2G43790,AT3G45640] [cytoplasm] (s_MPK36_cyt_pa)
413. rx00799: (nothing) => SERK4[AT2G13790]
   modifier: CBP60G[AT5G26920] [cytoplasm]
   note:Among the candidate target genes of SARD1 identified by ChIP-seq, eight genes including BAK1, BKK1, AGB1, BIK1, MEKK1, MKK4, MPK3 and CPK4 (Table 1) were previously shown to encode positive regulators of PTI . Binding of SARD1 to the promoter regions of these genes was further confirmed by ChIP-PCR. In addition, CBP60g is also targeted to the promoter regions of these genes
414. rx00552 (biochemical reaction): Abscisic aldehyde => ABA [cytoplasm]
   modifier: AAO[AT1G04580,AT2G27150,AT5G20960] [cytoplasm]
   KEGG r06957, KEGG ath00906
   note:Carotenoid biosynthesis
415. rx00800: (nothing) => GB1[AT4G34460]
   modifier: CBP60G[AT5G26920] [cytoplasm]
   note:Among the candidate target genes of SARD1 identified by ChIP-seq, eight genes including BAK1, BKK1, AGB1, BIK1, MEKK1, MKK4, MPK3 and CPK4 (Table 1) were previously shown to encode positive regulators of PTI . Binding of SARD1 to the promoter regions of these genes was further confirmed by ChIP-PCR. In addition, CBP60g is also targeted to the promoter regions of these genes
416. rx00430 (transport): EIN2[AT5G03280] [endoplasmic reticulum] (s_EIN2_er_pa) => EIN2[AT5G03280] [nucleus]
   note:These results indicate that EIN2 is a direct substrate of TOR kinase. TOR-mediated phosphorylation of EIN2 prevents its nuclear localization.
417. rx00674 (non-covalent binding): AT3G17020[AT3G17020] + VPg [cytoplasm] (s_VPg_cyt_p) => AT3G17020|VPg
   note:To gain insights about the interaction between potyviral NIa and the host cell during infection, we constructed Tobacco etch virus (TEV, genus Potyvirus) infectious clones in which the VPg or the NIaPro domains of NIa were tagged with the affinity polypeptide Twin-Strep-tag and identified the host proteins targeted by the viral proteins by affinity purification followed by mass spectrometry analysis (AP-MS).
418. rx00801: (nothing) => BIK1[AT2G39660] [cytoplasm] (s_BIK1_cyt_p)
   modifier: CBP60G[AT5G26920] [cytoplasm]
   note:Among the candidate target genes of SARD1 identified by ChIP-seq, eight genes including BAK1, BKK1, AGB1, BIK1, MEKK1, MKK4, MPK3 and CPK4 (Table 1) were previously shown to encode positive regulators of PTI . Binding of SARD1 to the promoter regions of these genes was further confirmed by ChIP-PCR. In addition, CBP60g is also targeted to the promoter regions of these genes
419. rx00602 (transport): Ca2+ [extracellular] => Ca2+ [cytoplasm]
   modifier: OSCA1.3[AT1G11960] [cytoplasm] (s_OSCA13_cyt_pa)
420. rx00142: ERF5[AT5G47230] [cytoplasm] (s_ERF5_cyt_p) => ERF5[AT5G47230] [cytoplasm] (s_ERF5_cyt_pa)
   modifier: MPK3,6[AT2G43790,AT3G45640] [cytoplasm] (s_MPK36_cyt_pa)
421. rx00802: (nothing) => MAPKKK8[AT4G08500] [cytoplasm] (s_MAPKKK8_cyt_p)
   modifier: CBP60G[AT5G26920] [cytoplasm]
   note:Among the candidate target genes of SARD1 identified by ChIP-seq, eight genes including BAK1, BKK1, AGB1, BIK1, MEKK1, MKK4, MPK3 and CPK4 (Table 1) were previously shown to encode positive regulators of PTI . Binding of SARD1 to the promoter regions of these genes was further confirmed by ChIP-PCR. In addition, CBP60g is also targeted to the promoter regions of these genes
422. rx00603 (transport): Ca2+ [extracellular] => Ca2+ [cytoplasm]
   modifier: OSCA1[AT4G04340] [cytoplasm] (s_OSCA1_cyt_pa)
423. rx00553 (biochemical reaction): Xanthoxin => Abscisic aldehyde
   modifier: ABA2[AT1G52340]
   KEGG r06954, KEGG ath00906
   note:Carotenoid biosynthesis
424. rx00803: (nothing) => MPK4,5[AT1G51660,AT3G21220] [cytoplasm] (s_MPK45_cyt_p)
   modifier: CBP60G[AT5G26920] [cytoplasm]
   note:Among the candidate target genes of SARD1 identified by ChIP-seq, eight genes including BAK1, BKK1, AGB1, BIK1, MEKK1, MKK4, MPK3 and CPK4 (Table 1) were previously shown to encode positive regulators of PTI . Binding of SARD1 to the promoter regions of these genes was further confirmed by ChIP-PCR. In addition, CBP60g is also targeted to the promoter regions of these genes